MNXR170827: reaction in the MetaNetX namespace

Reaction: 4-hydroxybenzyl alcohol + 2 reduced [azurin] = 2 oxidized [azurin] + 4-methylphenol + H2O
Not balanced or not checked.
Compounds:
- 4-hydroxybenzyl alcohol (MNXM107505; chebi:67410), C7H8O2, charge 0, SMILES OCC1=CC=C(O)C=C1
- reduced [azurin] (MNXM1090234; rheaG:11035)
- oxidized [azurin] (MNXM1090233; rheaG:11034)
- 4-methylphenol (MNXM828; chebi:17847), C7H8O, charge 0, SMILES CC1=CC=C(O)C=C1
- H2O (WATER; mnx:WATER), H2O, charge 0, SMILES [H]O[H]

The same reaction in each source database:
- Rhea 56976: 4-methylphenol + 2 oxidized [azurin] + H2O = 4-hydroxybenzyl alcohol + 2 reduced [azurin] + 2 H(+)
